ZNF695 signaling pathway in colorectal cancer tumorigenesis
Zinc finger protein 695 facilitates the proliferation of colorectal cancer cells through activation of the NEK2 and PI3K/Akt/mTOR signaling pathways. Xiaowei Li, et al. Oncol Rep. 2025 Oct;54(4). PMC12308799, F8

Diagram of the ZNF695 signaling pathway in colorectal cancer tumorigenesis. ZNF695, zinc finger protein 695; NEK2, NIMA-related kinase 2

Automatic matches of the figure's words to Homo sapiens gene names (unchecked): ZNF695, NEK2, MTOR
